Relations of Homo sapiens DTNBP1 in Comparative Toxicogenomics Database, through Pathway Commons
Gene-to-gene relations here were derived automatically, often by joining two papers through a shared chemical. They need not mean that one gene acts on the other.

DTNBP1 has its expression controlled by NOG [PMID 27188386].
DTNBP1 has its state changed by OGA.
DTNBP1 is affected by (-)-epigallocatechin 3-gallate [PMID 22079256]; 1,2-dichloroethane [PMID 37028497]; FR900359 [PMID 37730182]; benzo[a]pyrene [PMID 27901495]; butanal [PMID 26079696]; caffeine [PMID 35688186]; copper(II) sulfate [PMID 19549813]; coumarin [PMID 35688186]; cyclosporin A [PMID 20106945]; dorsomorphin [PMID 27188386]; enzyme inhibitor [PMID 23301498]; methyl methanesulfonate [PMID 23649840]; potassium chromate [PMID 22079256]; trichostatin A [PMID 26272509, 27188386]; valproic acid [PMID 19101580, 21427059, 23179753, 25979313, 27188386].